Pathway: phosphatidylethanolamine biosynthesis
Organism: Herminiimonas arsenicoxydans

Class: Phospholipid metabolism

Sub-pathway: phosphatidylethanolamine from CDP-diacylglycerol
Step 2 of 2: Phosphatidylserine decarboxylase proenzyme, gene psd (HEAR1445), UniProt A4G529, EC 4.1.1.65
  a 1,2-diacyl-sn-glycero-3-phospho-L-serine + H(+) = a 1,2-diacyl-sn-glycero-3-phosphoethanolamine + CO2 [RHEA:20828]
  Cofactors: pyruvate
  Location: Cell membrane; Peripheral membrane protein
  Evidence for the pathway: by sequence model
